MNXR171849: reaction in the MetaNetX namespace

Reaction: diphosphate (MNXM11) + 2,4,7,9-tetrahydroxy-6-methyl-8-(2-methylbut-3-en-2-yl)-1-oxo-1H-phenalen-3-ol (MNXM748138) = dimethylallyl diphosphate (MNXM132) + 2,3,4,7,9-pentahydroxy-6-methyl-1H-phenalen-1-one (MNXM746853)
Mass and charge balanced.
Compounds:
- diphosphate (MNXM11; chebi:33019), HO7P2, charge -3, SMILES [H]OP(=O)([O-])OP(=O)([O-])[O-]
- 2,4,7,9-tetrahydroxy-6-methyl-8-(2-methylbut-3-en-2-yl)-1-oxo-1H-phenalen-3-ol (MNXM748138; chebi:145870), C19H17O6, charge -1, SMILES C=CC(C)(C)C1=C(O)C2=C3C(=C(O)C=C2C)C([O-])=C(O)C(=O)C3=C1O
- dimethylallyl diphosphate (MNXM132; chebi:57623), C5H9O7P2, charge -3, SMILES CC(C)=CCOP(=O)([O-])OP(=O)([O-])[O-]
- 2,3,4,7,9-pentahydroxy-6-methyl-1H-phenalen-1-one (MNXM746853; chebi:142788), C14H9O6, charge -1, SMILES CC1=CC(O)=C2C([O-])=C(O)C(=O)C3=C(O)C=C(O)C1=C32

The same reaction in each source database:
- Rhea 62656: 2,3,4,7,9-pentahydroxy-6-methyl-1H-phenalen-1-one + dimethylallyl diphosphate = 2,4,7,9-tetrahydroxy-6-methyl-8-(2-methylbut-3-en-2-yl)-1-oxo-1H-phenalen-3-ol + diphosphate
